Complex: ZMYND10 complex, cytoplasmic
Species: Homo sapiens
Database: CORUM
Functions: motile cilium assembly; cilium assembly; axonemal dynein complex assembly
Disease: Mutations in CFAP298, DNAAF11, DNAAF4, and ZMYND10 cause Primary ciliary dyskinesia.
Cell line: HEK 293T cells
Purification: coimmunoprecipitation; fluorescence technology
Reference: PMID 29601588

Subunits (7):
- ZMYND10 (zinc finger MYND-type containing 10): Zinc finger MYND domain-containing protein 10
- HSPA8 (heat shock protein family A (Hsp70) member 8): Heat shock cognate 71 kDa protein
- IQUB (IQ motif and ubiquitin domain containing): IQ motif and ubiquitin-like domain-containing protein
- DNAAF11 (dynein axonemal assembly factor 11): Dynein axonemal assembly factor 11
- RUVBL2 (RuvB like AAA ATPase 2): RuvB-like 2
- CFAP298 (cilia and flagella associated protein 298): Cilia- and flagella-associated protein 298
- DNAAF4 (dynein axonemal assembly factor 4): Dynein axonemal assembly factor 4
